Kinetic measurements of one enzymatic reaction
Escherichia coli: 3-dehydro-L-gulonate-6-phosphate decarboxylase (EC 4.1.1.85), ulaD (P39304). Source: Evolution of enzymatic activities in the orotidine 5`-monophosphate decarboxylase suprafamily: mechanistic evidence for a proton relay system in the active site of 3-keto-L-gulonate 6-phosphate decarboxylase (PMID 15157077).
  forward direction; rate law Michaelis-Menten; recombinant; pH 7.5, 25 °C; Km(3-Dehydro-L-gulonate 6-phosphate) 0.00067 ± 2e-05 M, kcat 51 ± 2 s^-1, concentration(3-Dehydro-L-gulonate 6-phosphate) 7.8e-05 to 0.005 M, kcat/Km(3-Dehydro-L-gulonate 6-phosphate) 7.7e+04 M^-1 s^-1
  forward direction; Km(3-Dehydro-L-gulonate 6-phosphate) 0.0003 ± 1e-05 M, concentration(3-Dehydro-L-gulonate 6-phosphate) 7.8e-05 to 0.005 M, kcat/Km(3-Dehydro-L-gulonate 6-phosphate) 5.7e+04 M^-1 s^-1, kcat 17 ± 1 s^-1
  forward direction; Km(3-Dehydro-L-gulonate 6-phosphate) 0.00051 ± 2e-05 M, concentration(3-Dehydro-L-gulonate 6-phosphate) 7.8e-05 to 0.005 M, kcat/Km(3-Dehydro-L-gulonate 6-phosphate) 1.6e+04 M^-1 s^-1, kcat 8.3 ± 0.1 s^-1
  forward direction; kcat/Km(3-Dehydro-L-gulonate 6-phosphate) 2700 M^-1 s^-1, Km(3-Dehydro-L-gulonate 6-phosphate) 0.00041 ± 1e-05 M, kcat 1.1 ± 0.1 s^-1, concentration(3-Dehydro-L-gulonate 6-phosphate) 7.8e-05 to 0.005 M
  forward direction; concentration(3-Dehydro-L-gulonate 6-phosphate) 7.8e-05 to 0.005 M, Km(3-Dehydro-L-gulonate 6-phosphate) 0.0005 ± 2e-05 M, kcat 2.4 ± 0.2 s^-1, kcat/Km(3-Dehydro-L-gulonate 6-phosphate) 4800 M^-1 s^-1
  forward direction; concentration(3-Dehydro-L-gulonate 6-phosphate) 7.8e-05 to 0.005 M, kcat/Km(3-Dehydro-L-gulonate 6-phosphate) 1.3e+04 M^-1 s^-1, Km(3-Dehydro-L-gulonate 6-phosphate) 0.00031 ± 1e-05 M, kcat 4 ± 0.3 s^-1
  forward direction; Km(3-Dehydro-L-gulonate 6-phosphate) 0.00034 ± 1e-05 M, kcat 0.3 ± 0.02 s^-1, concentration(3-Dehydro-L-gulonate 6-phosphate) 7.8e-05 to 0.005 M, kcat/Km(3-Dehydro-L-gulonate 6-phosphate) 880 M^-1 s^-1
  forward direction; kcat 4.3 ± 0.4 s^-1, Km(3-Dehydro-L-gulonate 6-phosphate) 0.00037 ± 1e-05 M, concentration(3-Dehydro-L-gulonate 6-phosphate) 7.8e-05 to 0.005 M, kcat/Km(3-Dehydro-L-gulonate 6-phosphate) 1.3e+04 M^-1 s^-1
  forward direction; Km(3-Dehydro-L-gulonate 6-phosphate) 0.00052 ± 3e-05 M, kcat 1.4 ± 0.06 s^-1, kcat/Km(3-Dehydro-L-gulonate 6-phosphate) 2700 M^-1 s^-1, concentration(3-Dehydro-L-gulonate 6-phosphate) 7.8e-05 to 0.005 M
  forward direction; Km(3-Dehydro-L-gulonate 6-phosphate) 0.0007 ± 2e-05 M, kcat/Km(3-Dehydro-L-gulonate 6-phosphate) 3400 M^-1 s^-1, concentration(3-Dehydro-L-gulonate 6-phosphate) 7.8e-05 to 0.005 M, kcat 2.4 ± 0.1 s^-1
  forward direction; kcat 8.9 ± 0.2 s^-1, Km(3-Dehydro-L-gulonate 6-phosphate) 0.00036 ± 3e-05 M, concentration(3-Dehydro-L-gulonate 6-phosphate) 7.8e-05 to 0.005 M, kcat/Km(3-Dehydro-L-gulonate 6-phosphate) 2.5e+04 M^-1 s^-1
  forward direction; kcat 1.3 ± 0.1 s^-1, kcat/Km(3-Dehydro-L-gulonate 6-phosphate) 4300 M^-1 s^-1, concentration(3-Dehydro-L-gulonate 6-phosphate) 7.8e-05 to 0.005 M, Km(3-Dehydro-L-gulonate 6-phosphate) 0.0003 ± 9e-06 M
  forward direction; concentration(3-Dehydro-L-gulonate 6-phosphate) 7.8e-05 to 0.005 M, kcat/Km(3-Dehydro-L-gulonate 6-phosphate) 700 M^-1 s^-1, Km(3-Dehydro-L-gulonate 6-phosphate) 0.00027 ± 5e-06 M, kcat 0.19 ± 0.008 s^-1
  forward direction; kcat/Km(3-Dehydro-L-gulonate 6-phosphate) 9500 M^-1 s^-1, Km(3-Dehydro-L-gulonate 6-phosphate) 0.00044 ± 5e-05 M, concentration(3-Dehydro-L-gulonate 6-phosphate) 7.8e-05 to 0.005 M, kcat 4.2 ± 0.16 s^-1
  forward direction; kcat/Km(3-Dehydro-L-gulonate 6-phosphate) 1300 M^-1 s^-1, Km(3-Dehydro-L-gulonate 6-phosphate) 0.00058 ± 1e-05 M, concentration(3-Dehydro-L-gulonate 6-phosphate) 7.8e-05 to 0.005 M, kcat 0.75 ± 0.05 s^-1
  forward direction; Km(3-Dehydro-L-gulonate 6-phosphate) 0.00015 ± 3e-06 M, kcat 0.23 ± 0.01 s^-1, kcat/Km(3-Dehydro-L-gulonate 6-phosphate) 1500 M^-1 s^-1, concentration(3-Dehydro-L-gulonate 6-phosphate) 7.8e-05 to 0.005 M
  forward direction; kcat 0.45 ± 0.03 s^-1, kcat/Km(3-Dehydro-L-gulonate 6-phosphate) 690 M^-1 s^-1, Km(3-Dehydro-L-gulonate 6-phosphate) 0.00065 ± 6e-05 M, concentration(3-Dehydro-L-gulonate 6-phosphate) 7.8e-05 to 0.005 M
  forward direction; Km(3-Dehydro-L-gulonate 6-phosphate) 0.0009 ± 0.0001 M, concentration(3-Dehydro-L-gulonate 6-phosphate) 7.8e-05 to 0.005 M, kcat 1.2 ± 0.1 s^-1, kcat/Km(3-Dehydro-L-gulonate 6-phosphate) 1300 M^-1 s^-1
  forward direction; kcat/Km(3-Dehydro-L-gulonate 6-phosphate) 6600 M^-1 s^-1, concentration(3-Dehydro-L-gulonate 6-phosphate) 7.8e-05 to 0.005 M, kcat 9.2 ± 0.4 s^-1, Km(3-Dehydro-L-gulonate 6-phosphate) 0.0014 ± 0.0003 M
  forward direction; kcat 2.9 ± 0.2 s^-1, Km(3-Dehydro-L-gulonate 6-phosphate) 0.00055 ± 9e-05 M, kcat/Km(3-Dehydro-L-gulonate 6-phosphate) 5300 M^-1 s^-1, concentration(3-Dehydro-L-gulonate 6-phosphate) 7.8e-05 to 0.005 M
  forward direction; concentration(3-Dehydro-L-gulonate 6-phosphate) 7.8e-05 to 0.005 M, kcat 0.2 ± 0.015 s^-1, Km(3-Dehydro-L-gulonate 6-phosphate) 0.00022 ± 2e-05 M, kcat/Km(3-Dehydro-L-gulonate 6-phosphate) 910 M^-1 s^-1
  forward direction; Km(3-Dehydro-L-gulonate 6-phosphate) 0.00077 ± 6e-05 M, kcat 0.21 ± 0.01 s^-1, kcat/Km(3-Dehydro-L-gulonate 6-phosphate) 270 M^-1 s^-1, concentration(3-Dehydro-L-gulonate 6-phosphate) 7.8e-05 to 0.005 M
  forward direction; Km(3-Dehydro-L-gulonate 6-phosphate) 0.0014 ± 0.0002 M, kcat/Km(3-Dehydro-L-gulonate 6-phosphate) 190 M^-1 s^-1, concentration(3-Dehydro-L-gulonate 6-phosphate) 7.8e-05 to 0.005 M, kcat 0.26 ± 0.02 s^-1

Reaction: H+ + 3-Dehydro-L-gulonate 6-phosphate <-> CO2 + L-Xylulose 5-phosphate (SABIO-RK)